EC 1.14.14.11: styrene monooxygenase (BRENDA) (part 1 of 2)
Reaction: Styrene + FADH2 + O2 = (S)-2-phenyloxirane + FAD + H2O
Class: Oxidoreductases > Acting on paired donors, with incorporation or reduction of molecular oxygen > With reduced flavin or flavoprotein as one donor, and incorporation of one atom of oxygen into the other donor
Synonyms: FAD-specific styrene epoxidase, NSMOA, SMO, SmoA, StyA, StyA1, StyA1/StyA2B, StyA2B, StyAB
KEGG pathways: Microbial metabolism in diverse environments
MetaCyc pathways: styrene degradation

Tischler, D.; Kermer, R.; Groening, J.A.; Kaschabek, S.R.; van Berkel, W.J.; Schloemann, M. StyA1 and StyA2B from Rhodococcus opacus 1CP: a multifunctional styrene monooxygenase system (2010), J. Bacteriol., 192, 5220-5227.
Organisms: Rhodococcus opacus, Rhodococcus opacus 1CP
Protein: styA1 (C7ACG0) (StyA1) [Rhodococcus opacus, Rhodococcus opacus 1CP]
Natural substrates and products: styrene + FADH2 + O2 -> (S)-2-phenyloxirane + FAD + H2O [Rhodococcus opacus, Rhodococcus opacus 1CP]
Substrates and products: 2-chlorostyrene + FADH2 + O2 -> (2S)-2-(2-chlorophenyl)oxirane + FAD + H2O [Rhodococcus opacus, Rhodococcus opacus 1CP]; 3-chlorostyrene + FADH2 + O2 -> (2S)-2-(3-chlorophenyl)oxirane + FAD + H2O [Rhodococcus opacus, Rhodococcus opacus 1CP]; 4-chlorostyrene + FADH2 + O2 -> (2S)-2-(4-chlorophenyl)oxirane + FAD + H2O [Rhodococcus opacus, Rhodococcus opacus 1CP]; 4-methylstyrene + FADH2 + O2 -> ? + FAD + H2O [Rhodococcus opacus]; styrene + FADH2 + O2 -> (S)-2-phenyloxirane + FAD + H2O (StyA1 is not active with free FADH2 and recognizes StyA2B as its natural partner. FADH2-induced activation of StyA1 requires interprotein communication with StyA2B. StyA1/StyA2B is a member of the family of two-component flavin-dependent monooxygenases. StyA1 is the major monooxygenase, and StyA2B functions mainly as a FAD reductase with little oxygenating side activity) [Rhodococcus opacus, Rhodococcus opacus 1CP]
Cofactors: FADH2 (StyA1 is not active with free FADH2 and recognizes StyA2B as its natural partner. FADH2-induced activation of StyA1 requires interprotein communication with StyA2B. StyA1/StyA2B is a member of the family of two-component flavin-dependent monooxygenases. StyA1 is the major monooxygenase, and StyA2B functions mainly as a FAD reductase with little oxygenating side activity) [Rhodococcus opacus]
Subunits: dimer (2 * 44000, SDS-PAGE) [Rhodococcus opacus]
Molecular weight: 44000 Da (2 * 44000, SDS-PAGE) [Rhodococcus opacus]; 80000 Da (gel filtration) [Rhodococcus opacus]
Cloning: functional expression of His10-StyA2B in Escherichia coli [Rhodococcus opacus]
Names used: StyA1 [Rhodococcus opacus]; StyA1/StyA2B (StyA1/StyA2B is a member of the family of two-component flavin-dependent monooxygenases. StyA1 is the major monooxygenase, and StyA2B functions mainly as a FAD reductase with little oxygenating side activity) [Rhodococcus opacus]

Panke, S.; Witholt, B.; Schmid, A.; Wubbolts, M.G. Towards a biocatalyst for (S)-styrene oxide production: characterization of the styrene degradation pathway of Pseudomonas sp. strain VLB120 (1998), Appl. Environ. Microbiol., 64, 2032-2043.
Organisms: Pseudomonas sp., Pseudomonas sp. VLB120
Natural substrates and products: styrene + FADH2 + O2 -> (S)-2-phenyloxirane + FAD + H2O [Pseudomonas sp., Pseudomonas sp. VLB120]
Substrates and products: styrene + FADH2 + O2 -> (S)-2-phenyloxirane + FAD + H2O ((S)-styrene oxide is produced with an enantiomeric excess of more than 99%) [Pseudomonas sp., Pseudomonas sp. VLB120]
Cloning: expression in Escherichia coli [Pseudomonas sp.]
Application: synthesis (production of optically pure (S)-styrene oxide, an important building block in organic synthesis. Recombinant Escherichia coli producing styrene monooxygenase catalyzes the formation of (S)-2-phenyloxirane from inexpensive styrene with an excellent enantiomeric excess of more than 99% at rates up to 180 U/g (dry weight) of cells) [Pseudomonas sp.]

di Gennaro, P.; Colmegna, A.; Galli, E.; Sello, G.; Pelizzoni, F.; Bestetti, G. A new biocatalyst for production of optically pure aryl epoxides by styrene monooxygenase from Pseudomonas fluorescens ST (1999), Appl. Environ. Microbiol., 65, 2794-2797.
Organisms: Pseudomonas fluorescens, Pseudomonas fluorescens ST
Natural substrates and products: styrene + FADH2 + O2 -> (S)-2-phenyloxirane + FAD + H2O [Pseudomonas fluorescens, Pseudomonas fluorescens ST]
Substrates and products: (2E)-3-phenylprop-2-en-1-ol + FADH2 + O2 -> (3-phenyloxiran-2-yl)methanol + 1-phenylpropane-1,2,3-triol + FAD + H2O [Pseudomonas fluorescens, Pseudomonas fluorescens ST]; (2E)-3-phenylprop-2-en-1-yl acetate + FADH2 + O2 -> (3-phenyloxiran-2-yl)methyl acetate + 2,3-dihydroxy-3-phenylpropyl acetate + FAD + H2O [Pseudomonas fluorescens, Pseudomonas fluorescens ST]; 1,2-dihydronaphthalene + FADH2 + O2 -> (1R,2R)-1,2,3,4-tetrahydronaphthalene-1,2-diol + FAD + H2O [Pseudomonas fluorescens, Pseudomonas fluorescens ST]; 2-ethenylpyridine + FADH2 + O2 -> 2-(oxiran-2-yl)pyridine + FAD + H2O [Pseudomonas fluorescens]; 4-ethenylpyridine + FADH2 + O2 -> 4-(oxiran-2-yl)pyridine + FAD + H2O [Pseudomonas fluorescens]; methyl (2E)-3-phenylprop-2-enoate + FADH2 + O2 -> methyl 3-phenyloxirane-2-carboxylate + methyl 2,3-dihydroxy-3-phenylpropanoate + FAD + H2O [Pseudomonas fluorescens]; no product with 2H-chromen-2-one [Pseudomonas fluorescens, Pseudomonas fluorescens ST]; naphthalene + FADH2 + O2 -> (1R,2R)-1,2-dihydronaphthalene-1,2-diol + FAD + H2O (product: trace amount) [Pseudomonas fluorescens]; prop-1-en-2-ylbenzene + FADH2 + O2 -> 2-phenylpropane-1,2-diol + FAD + H2O [Pseudomonas fluorescens]
Cloning: expression in Escherichia coli [Pseudomonas fluorescens]
Application: synthesis (the enzyme converts aryl ethenyl compounds to the corresponding epoxides in optically pure forms and with good yields) [Pseudomonas fluorescens]

Panke, S.; de Lorenzo, V.; Kaiser, A.; Witholt, B.; Wubbolts, M.G. Engineering of a stable whole-cell biocatalyst capable of (S)-styrene oxide formation for continuous two-liquid-phase applications (1999), Appl. Environ. Microbiol., 65, 5619-5623.
Organisms: Pseudomonas putida, Pseudomonas putida VLB120
Natural substrates and products: styrene + FADH2 + O2 -> (S)-2-phenyloxirane + FAD + H2O [Pseudomonas putida, Pseudomonas putida VLB120]
Cloning: expression in Pseudomonmas putida KT2440 [Pseudomonas putida]
Application: synthesis (engineering of a stable whole-cell biocatalyst capable of (S)-2-phenyloxirane formation for continuous two-liquid-phase applications) [Pseudomonas putida]

van Hellemond, E.W.; Janssen, D.B.; Fraaije, M.W. Discovery of a novel styrene monooxygenase originating from the metagenome (2007), Appl. Environ. Microbiol., 73, 5832-5839.
Organisms: uncultured bacterium
Protein: A8BQ92
Natural substrates and products: styrene + FADH2 + O2 -> (S)-2-phenyloxirane + FAD + H2O
Substrates and products: 2-chlorostyrene + FADH2 + O2 -> (2S)-2-(2-chlorophenyl)oxirane + FAD + H2O (2-chloro-(S)-styrene oxide is formed with 94% enantiomeric excess); 3-chlorostyrene + FADH2 + O2 -> (2S)-2-(3-chlorophenyl)oxirane + FAD + H2O (2-chloro-(S)-styrene oxide is formed with more than 99% enantiomeric excess); 4-chlorostyrene + FADH2 + O2 -> (2S)-2-(4-chlorophenyl)oxirane + FAD + H2O (2-chloro-(S)-styrene oxide is formed with more than 99% enantiomeric excess); the enzyme also catalyzes sulfoxidation of aromatic sulfides; styrene + FADH2 + O2 -> (S)-2-phenyloxirane + FAD + H2O ((S)-styrene oxide is formed with more than 99% enantiomeric excess)
Cloning: expression in Escherichia coli. 50% sequence identity with styrene monooxygenases from pseudomonads
Names used: SmoA

Gursky, L.J.; Nikodinovic-Runic, J.; Feenstra, K.A.; O'Connor, K.E. In vitro evolution of styrene monooxygenase from Pseudomonas putida CA-3 for improved epoxide synthesis (2009), Appl. Microbiol. Biotechnol., 85, 995-1004.
Organisms: Pseudomonas putida, Pseudomonas putida CA-3
Protein: styA (B1NY94) [Pseudomonas putida, Pseudomonas putida CA-3]
Substrates and products: indene + FADH2 + O2 -> (1S,2R)-indene oxide + FAD + H2O (the average yield of indene oxide is 90%) [Pseudomonas putida, Pseudomonas putida CA-3]; styrene + FADH2 + O2 -> (S)-2-phenyloxirane + FAD + H2O (the average yield of styrene oxide is 65%) [Pseudomonas putida, Pseudomonas putida CA-3]
Variants: the random mutation of styrene monooxygenase using error prone PCR generates a number of improved variants exhibiting the highest known rate of (S)-styrene epoxide and (1S-2R) indene epoxide production by a biocatalyst [Pseudomonas putida]
Names used: StyA [Pseudomonas putida]

Kantz, A.; Chin, F.; Nallamothu, N.; Nguyen, T.; Gassner, G.T. Mechanism of flavin transfer and oxygen activation by the two-component flavoenzyme styrene monooxygenase (2005), Arch. Biochem. Biophys., 442, 102-116.
Organisms: Pseudomonas putida, Pseudomonas putida S12
Natural substrates and products: styrene + FADH2 + O2 -> (S)-2-phenyloxirane + FAD + H2O [Pseudomonas putida, Pseudomonas putida S12]
Substrates and products: styrene + FADH2 + O2 -> (S)-2-phenyloxirane + FAD + H2O (coupling of NADH and styrene oxidation can be best explained by a model, which includes both the direct transfer and passive diffusion of reduced FAD from NADH-specific flavin reductase (SMOB) to FAD-specific styrene epoxidase (SMOA)) [Pseudomonas putida, Pseudomonas putida S12]
Inhibitors (-): Benzene (competitive inhibitor of styrene) [Pseudomonas putida]
KM: 0.0046 mM for Styrene (pH 7.0, 37°C) [Pseudomonas putida]
Cloning: expression of native and histidine-tagged versions of SMOA in Escherichia coli BL21 [Pseudomonas putida]
Names used: FAD-specific styrene epoxidase [Pseudomonas putida]; SMO (styrene monooxygenase (SMO) from Pseudomonas putida S12 is a two-component flavoenzyme composed of the NADH-specific flavin reductase, SMOB, and FAD-specific styrene epoxidase, SMOA) [Pseudomonas putida]; SmoA (styrene monooxygenase (SMO) from Pseudomonas putida S12 is a two-component flavoenzyme composed of the NADH-specific flavin reductase, SMOB, and FAD-specific styrene epoxidase, SMOA) [Pseudomonas putida]

Ukaegbu, U.E.; Kantz, A.; Beaton, M.; Gassner, G.T.; Rosenzweig, A.C. Structure and ligand binding properties of the epoxidase component of styrene monooxygenase (2010), Biochemistry, 49, 1678-1688.
Organisms: Pseudomonas putida, Pseudomonas putida S12
Protein: styA (O33471) [Pseudomonas putida, Pseudomonas putida S12]
Natural substrates and products: styrene + FADH2 + O2 -> (S)-2-phenyloxirane + FAD + H2O [Pseudomonas putida, Pseudomonas putida S12]
Substrates and products: styrene + FADH2 + O2 -> (S)-2-phenyloxirane + FAD + H2O (preferred reaction order in which flavin reduction and reaction with oxygen precede the binding of styrene) [Pseudomonas putida, Pseudomonas putida S12]
Cofactors: FADH2 (flavin binding and redox equilibria are tightly coupled such that reduced FAD binds apo NSMOA about 8000times more tightly than the oxidized coenzyme) [Pseudomonas putida]
Subunits: homodimer (each monomer forms two distinct domains) [Pseudomonas putida]
Crystal structure: the crystal structure of the N-terminally histidine-tagged epoxidase component of this system, NSMOA, determined to 2.3 A resolution, indicates the enzyme exists as a homodimer in which each monomer forms two distinct domains [Pseudomonas putida]
Purification: N-terminally histidine-tagged styrene monooxygenase [Pseudomonas putida]
Names used: NSMOA [Pseudomonas putida]

Kantz, A.; Gassner, G.T. Nature of the reaction intermediates in the flavin adenine dinucleotide-dependent epoxidation mechanism of styrene monooxygenase (2010), Biochemistry, 50, 523-532.
Organisms: Pseudomonas putida
Substrates and products: styrene + FADH2 + O2 -> (S)-2-phenyloxirane + FAD + H2O (mechanism: molecular oxygen first reacts with NSMOA(FADred) to yield an FAD C(4a)-peroxide intermediate. This species is nonfluorescent and has an absorbance maximum of 382 nm. Styrene then reacts with the peroxide intermediate to yield a fluorescent intermediate (FAD C(4a)-hydroxide) with an absorbance maximum of 368 nm)
Cofactors: FADH2 (NSMOA binds tightly to reduced FAD. FAD C(4a)-peroxide is the oxygen atom donor)
Inhibitors (-): NaCl (a salt concentration of 162 mM results in half of the maximum inhibitory effect)
Names used: NSMOA (styrene monooxygenase (SMO) is a two-component flavoenzyme composed of an NADH-specific flavin reductase (SMOB) and FAD-specific styrene epoxidase (NSMOA)); SMO (styrene monooxygenase (SMO) is a two-component flavoenzyme composed of an NADH-specific flavin reductase (SMOB) and FAD-specific styrene epoxidase (NSMOA))

Panke, S.; Wubbolts, M.G.; Schmid, A.; Witholt, B. Production of enantiopure styrene oxide by recombinant Escherichia coli synthesizing a two-component styrene monooxygenase (2000), Biotechnol. Bioeng., 69, 91-100.
Organisms: Pseudomonas sp., Pseudomonas sp. VLB120
Natural substrates and products: styrene + FADH2 + O2 -> (S)-2-phenyloxirane + FAD + H2O [Pseudomonas sp., Pseudomonas sp. VLB120]
Cloning: expression in Escherichia coli [Pseudomonas sp.]
Application: synthesis (production of enantiopure styrene oxide by recombinant Escherichia coli. Two-liquid phase fed-batch process is established for the production of (S)-styrene oxide with hexadecane as an apolar carrier solvent and a nutrient feed consisting of glucose, magnesium sulfate, and yeast extract. Production of 11 g of enantiopure (S)-styrene oxide per liter liquid volume in 10 h) [Pseudomonas sp.]

Panke, S.; Held, M.; Wubbolts, M.G.; Witholt, B.; Schmid, A. Pilot-scale production of (S)-styrene oxide from styrene by recombinant Escherichia coli synthesizing styrene monooxygenase (2002), Biotechnol. Bioeng., 80, 33-41.
Organisms: Pseudomonas sp., Pseudomonas sp. VLB120
Natural substrates and products: styrene + FADH2 + O2 -> (S)-2-phenyloxirane + FAD + H2O [Pseudomonas sp., Pseudomonas sp. VLB120]
Substrates and products: styrene + FADH2 + O2 -> (S)-2-phenyloxirane + FAD + H2O (production of (S)-styrene oxide in an enantiomeric excess larger than 99%) [Pseudomonas sp., Pseudomonas sp. VLB120]
Cloning: expression in Escherichia coli [Pseudomonas sp.]
Application: synthesis (synthesis of various chiral aryloxides, pilot-scale production of (S)-2-phenyloxirane) [Pseudomonas sp.]

Park, J.B.; Bühler, B.; Habicher, T.; Hauer, B.; Panke, S.; Witholt, B.; Schmid, A. The efficiency of recombinant Escherichia coli as biocatalyst for stereospecific epoxidation (2006), Biotechnol. Bioeng., 95, 501-512.
Organisms: Pseudomonas sp., Pseudomonas sp. VLB120
Natural substrates and products: styrene + FADH2 + O2 -> (S)-2-phenyloxirane + FAD + H2O [Pseudomonas sp., Pseudomonas sp. VLB120]
Stability: catalytic activity of recombinant Escherichia coli is not stable and decreases with reaction time [Pseudomonas sp.]
Cloning: expression in Escherichia coli [Pseudomonas sp.]
Application: synthesis (synthesis of (S)-styrene oxide. Investigation of factors influencing biocatalytic efficiency of oxygenase-based whole-cell biocatalysts under process conditions) [Pseudomonas sp.]

Qaed, A.A.; Lin, H.; Tang, D.F.; Wu, Z.L. Rational design of styrene monooxygenase mutants with altered substrate preference (2011), Biotechnol. Lett., 33, 611-616.
Organisms: Pseudomonas putida, Pseudomonas putida LQ26
Protein: styA (O33471) [Pseudomonas putida, Pseudomonas putida LQ26]
Natural substrates and products: styrene + FADH2 + O2 -> (S)-2-phenyloxirane + FAD + H2O [Pseudomonas putida, Pseudomonas putida LQ26]
Substrates and products: 2-ethylstyrene + FADH2 + O2 -> (S)-2-ethyl-2-phenyloxirane + FAD + H2O (about 30% of the activity with styrene) [Pseudomonas putida, Pseudomonas putida LQ26]; 2-methylstyrene + FADH2 + O2 -> (S)-2-methyl-2-phenyloxirane + FAD + H2O (about 70% of the activity with styrene) [Pseudomonas putida, Pseudomonas putida LQ26]
Variants: L44A (mutation leads to a change of substrate preference, substrate preference for 2-methylstyrene) [Pseudomonas putida]; L45A (mutation leads to a change of substrate preference. The mutant enzyme exhibits a remarkably reversed substrate preference compared to the wild type, displaying increased reactivity with an increase in substrate size. The activity of L45A is about 5% of that of the wild type towards styrene, but reaches about 30 and about 90% when the substrate is changed to 2-methylstyrene and 2-ethylstyrene, respectively) [Pseudomonas putida]; N46A (mutation leads to a change of substrate preference, substrate preference for 2-methylstyrene) [Pseudomonas putida]; R43A (mutation leads to a change of substrate preference, substrate preference for 2-methylstyrene) [Pseudomonas putida]
Cloning: expression of mutant enzymes in Escherichia coli [Pseudomonas putida]
Names used: StyA [Pseudomonas putida]

Lin, H.; Liu, Y.; Wu, Z.L. Highly diastereo- and enantio-selective epoxidation of secondary allylic alcohols catalyzed by styrene monooxygenase (2011), Chem. Commun. (Camb. ), 47, 2610-2612.
Organisms: Pseudomonas sp.
Protein: D5KT95
Variants: T200V (mutant exhibits lower reactivity than the wild type, displayed impaired diastereoselectivity); Y73F (mutant exhibits lower reactivity than the wild type)
Application: synthesis (development of a highly diastereo- and enantio-selective enzymatic synthesis of glycidol derivatives with contiguous stereogenic centers)

O'Leary, N.D.; Duetz, W.A.; Dobson, A.D.; O'Connor, K.E. Induction and repression of the sty operon in Pseudomonas putida CA-3 during growth on phenylacetic acid under organic and inorganic nutrient-limiting continuous culture conditions (2002), FEMS Microbiol. Lett., 208, 263-268.
Organisms: Pseudomonas putida, Pseudomonas putida CA-3
Expression: down-regulated (induction/repression of the sty operon in Pseudomonas putida CA-3, during growth on phenylacetic acid under continuous culture conditions, involves regulatory mechanisms coordinately affecting both the upper and lower pathways and acting at the level of gene transcription) [Pseudomonas putida]; up-regulated (induction/repression of the sty operon in Pseudomonas putida CA-3, during growth on phenylacetic acid under continuous culture conditions, involves regulatory mechanisms coordinately affecting both the upper and lower pathways and acting at the level of gene transcription) [Pseudomonas putida]
Names used: StyA [Pseudomonas putida]

Hollmann, F.; Lin, P.C.; Witholt, B.; Schmid, A. Stereospecific biocatalytic epoxidation: the first example of direct regeneration of a FAD-dependent monooxygenase for catalysis (2003), J. Am. Chem. Soc., 125, 8209-8217.
Organisms: Pseudomonas sp., Pseudomonas sp. VLB120
Natural substrates and products: styrene + FADH2 + O2 -> (S)-2-phenyloxirane + FAD + H2O [Pseudomonas sp., Pseudomonas sp. VLB120]
Substrates and products: (1E)-prop-1-en-1-ylbenzene + FADH2 + O2 -> (2R,3S)-2-methyl-3-phenyloxirane + FAD + H2O [Pseudomonas sp., Pseudomonas sp. VLB120]; 1,2-dihydronaphthalene + FADH2 + O2 -> (1R,2R)-1,2-dihydronaphthalene-1,2-diol + FAD + H2O [Pseudomonas sp., Pseudomonas sp. VLB120]; 1H-indene + FADH2 + O2 -> (1aS,6aR)-6,6a-dihydro-1aH-indeno[1,2-b]oxirene + FAD + H2O [Pseudomonas sp., Pseudomonas sp. VLB120]; 3-chlorostyrene + FADH2 + O2 -> (2S)-2-(3-chlorophenyl)oxirane + FAD + H2O [Pseudomonas sp.]; 3-methylstyrene + FADH2 + O2 -> (2S)-2-(3-methylphenyl)oxirane + FAD + H2O [Pseudomonas sp.]; 4-bromostyrene + FADH2 + O2 -> (2S)-2-(4-bromophenyl)oxirane + FAD + H2O [Pseudomonas sp.]; 4-chlorostyrene + FADH2 + O2 -> (2S)-2-(4-chlorophenyl)oxirane + FAD + H2O [Pseudomonas sp.]; 4-fluorostyrene + FADH2 + O2 -> (2S)-2-(4-fluorophenyl)oxirane + FAD + H2O [Pseudomonas sp.]; 4-methylstyrene + FADH2 + O2 -> (2S)-2-(4-methylphenyl)oxirane + FAD + H2O [Pseudomonas sp.]; styrene + FADH2 + O2 -> (S)-2-phenyloxirane + FAD + H2O (FADH2-dependent monooxygenase (in this case StyA) can be regenerated directly by means of non-native redox catalysts such as [Cp*Rh(bpy)-(H2O)]2+. This cell-free chemoenzymatic approach can be used for the production of enantiopure epoxides via asymmetric synthesis) [Pseudomonas sp., Pseudomonas sp. VLB120]
Cofactors: FADH2 (the enzyme is specific for FADH2. No activity with FADH2-dependent monooxygenase (in this case StyA) can be regenerated directly by means of non-native redox catalysts such as [Cp*Rh(bpy)-(H2O)]2+) [Pseudomonas sp.]
Names used: StyA [Pseudomonas sp.]

Hollmann, F.; Hofstetter, K.; Habicher, T.; Hauer, B.; Schmid, A. Direct electrochemical regeneration of monooxygenase subunits for biocatalytic asymmetric epoxidation (2005), J. Am. Chem. Soc., 127, 6540-6541.
Organisms: Pseudomonas sp., Pseudomonas sp. VLB120
Natural substrates and products: styrene + FADH2 + O2 -> (S)-2-phenyloxirane + FAD + H2O [Pseudomonas sp., Pseudomonas sp. VLB120]
Substrates and products: feasibility of direct electrochemical regeneration of a flavin-dependent monooxygenase for catalysis. Driven only by electrical power, optically pure epoxides are synthesized from corresponding vinyl aromatic compounds. The complicated native enzyme system consisting of three enzymes (StyA, StyB, and an NADH regenerating enzyme) and two cofactors (NADH and FAD) is minimized to the oxygenase component and its flavin prosthetic group [Pseudomonas sp., Pseudomonas sp. VLB120]; styrene + FADH2 + O2 -> (S)-2-phenyloxirane + FAD + H2O (production of (S)-styrene oxide with 98.5% enantiomeric excess. Direct electrochemical regeneration of FADH2 to substitute for the complex native regeneration cycle including StyB and NADH) [Pseudomonas sp., Pseudomonas sp. VLB120]
Cofactors: FADH2 (direct electrochemical regeneration of FADH2 to substitute for the complex native regeneration cycle including StyB and NADH) [Pseudomonas sp.]
Names used: StyA [Pseudomonas sp.]

Otto, K.; Hofstetter, K.; Röthlisberger, M.; Witholt, B., Schmid, A. Biochemical characterization of StyAB from Pseudomonas sp. strain VLB120 as a two-component flavin-diffusible monooxygenase (2004), J. Bacteriol., 186, 5292-5302.
Organisms: Pseudomonas sp., Pseudomonas sp. VLB120
Natural substrates and products: styrene + FADH2 + O2 -> (S)-2-phenyloxirane + FAD + H2O (the epoxidation of the vinyl side chain of styrene catalyzed by a monooxygenase is the initial reaction in one microbial aerobic styrene degradation pathway) [Pseudomonas sp., Pseudomonas sp. VLB120]
Substrates and products: the wild-type enzyme catalyzes the epoxidation of p-, alpha-, and beta-methylstyrene, 1,2-dihydronaphthalene, methyl phenyl sulfide, and 3-chlorostyrene at rates comparable to those achieved with the recombinant form of the enzyme [Pseudomonas sp., Pseudomonas sp. VLB120]; styrene + FADH2 + O2 -> (S)-2-phenyloxirane + FAD + H2O (styrene is exclusively converted to S-styrene oxide. During the epoxidation reaction, no formation of a complex of StyA and StyB is observed, suggesting that electron transport between reductase and oxygenase occurs via a diffusing flavin. StyA activity was strongly influenced by the amount of StyB added. No epoxidation activity is observed for the StyAB system when FAD is replaced by FMN or riboflavin) [Pseudomonas sp., Pseudomonas sp. VLB120]
Cofactors: FADH2 (no epoxidation activity is observed for the StyAB system when FAD is replaced by FMN or riboflavin. At a FAD concentration exceeding 0.015 mM, the styrene oxide formation rate decreases) [Pseudomonas sp.]
Metals and ions: StyA does not contain Fe2+, Cu2+, Zn2+, Mn2+, Co2+, or Mg2+ [Pseudomonas sp.]
Inhibitors (-): FAD (at a FAD concentration exceeding 0.015 mM, the styrene oxide formation rate decreases) [Pseudomonas sp.]
KM: 0.38 mM for Styrene (pH 7.5, 37°C, recombinant enzyme) [Pseudomonas sp.]; 0.45 mM for Styrene (pH 7.5, 37°C, wild-type enzyme) [Pseudomonas sp.]
kcat: 1.6 s-1 for Styrene (pH 7.5, 37°C) [Pseudomonas sp.]
Specific activity: 1.9 µmol/min/mg (pH 7.5, 37°C, wild-type StyA) [Pseudomonas sp.]; 2.1 µmol/min/mg (pH 7.5, 37°C, recombinant StyA) [Pseudomonas sp.]
Subunits: dimer (2 * 47000, SDS-PAGE) [Pseudomonas sp.]; dimer (2 * 46350, MALDI-TOF analysis) [Pseudomonas sp.]
Molecular weight: 46350 Da (2 * 46350, MALDI-TOF analysis) [Pseudomonas sp.]; 47000 Da (2 * 47000, SDS-PAGE) [Pseudomonas sp.]; 80000 Da (gel filtration) [Pseudomonas sp.]
pH optimum: 7.5 (assay at) [Pseudomonas sp.]
Temperature optimum: 37 °C (assay at) [Pseudomonas sp.]
pI: 5.3 (calculated from sequence) [Pseudomonas sp.]
Storage: 4°C, addition of 10% v/v glycerol and 1 mM pefabloc to the storage buffer improves enzyme stability, the activity decreases by 20% during the first 2 weeks, StyA retains 60% of its initial activity after 3 months [Pseudomonas sp.]
Cloning: expression in Escherichia coli [Pseudomonas sp.]
Names used: StyA [Pseudomonas sp.]

Ruinatscha, R.; Karande, R.; Buehler, K.; Schmid, A. Integrated one-pot enrichment and immobilization of styrene monooxygenase (StyA) using SEPABEAD EC-EA and EC-Q1A anion-exchange carriers (2011), Molecules, 16, 5975-5988.
Organisms: Pseudomonas sp., Pseudomonas sp. VLB120
Stability: Sepabeads EC-EA and EC-Q1A anion-exchange carriers are employed to non-covalently adsorb StyA from the cell extracts. Sepabeads may be reused for several catalytic cycles without significant loss of enzyme, especially if immobilizations are carried out at pH 6 [Pseudomonas sp.]
Names used: StyA [Pseudomonas sp.]

Toda, H.; Imae, R.; Komio, T.; Itoh, N. Expression and characterization of styrene monooxygenases of Rhodococcus sp. ST-5 and ST-10 for synthesizing enantiopure (S)-epoxides (2012), Appl. Microbiol. Biotechnol., 96, 407-418.
Organisms: Rhodococcus sp., Rhodococcus sp. ST-5
Protein: styA (G3XEX2), G3XEX5 [Rhodococcus sp.]; G3XEX5 [Rhodococcus sp. ST-5]
Natural substrates and products: styrene + FADH2 + O2 -> (S)-styrene oxide + FAD + H2O [Rhodococcus sp., Rhodococcus sp. ST-5]
Substrates and products: 1-hexene + FADH2 + O2 -> ? [Rhodococcus sp., Rhodococcus sp. ST-5]; 1-hexene + FADH2 + O2 -> ? (highest activity) [Rhodococcus sp.]; 1-octene + FADH2 + O2 -> ? [Rhodococcus sp., Rhodococcus sp. ST-5]; 2-chlorostyrene + FADH2 + O2 -> ? [Rhodococcus sp., Rhodococcus sp. ST-5]; 3-chlorostyrene + FADH2 + O2 -> ? [Rhodococcus sp., Rhodococcus sp. ST-5]; 4-bromostyrene + FADH2 + O2 -> ? [Rhodococcus sp.]; 4-chlorostyrene + FADH2 + O2 -> ? [Rhodococcus sp.]; 4-chlorostyrene + FADH2 + O2 -> ? (highest activity) [Rhodococcus sp.]; 4-fluorostyrene + FADH2 + O2 -> ? [Rhodococcus sp.]; allylbenzene + FADH2 + O2 -> ? [Rhodococcus sp.]; indole + FADH2 + O2 -> ? [Rhodococcus sp.]
Cofactors: FAD (the enzyme favors FAD and FMN over riboflavin) [Rhodococcus sp.]; FMN (the enzyme favors FAD and FMN over riboflavin) [Rhodococcus sp.]
Inhibitors (-): 3-chlorostyrene (less than 30% residual activity with 25 mM 3-chlorostyrene; less than 30% residual activity with 25 mM 3-chlorostyrene) [Rhodococcus sp.]; Benzene (about 50% residual activity with 25 mM benzene; about 50% residual activity with 25 mM benzene) [Rhodococcus sp.]; not inhibited by 1-hexene; not inhibited by 1-hexene [Rhodococcus sp.]; Styrene (less than 40% residual activity with 5 mM styrene; less than 40% residual activity with 5 mM styrene) [Rhodococcus sp.]; styrene oxide (marked inhibition; marked inhibition) [Rhodococcus sp.]
Specific activity: 0.0026 µmol/min/mg (cell-free extract, at pH 7.0 and 30°C) [Rhodococcus sp.]; 0.0114 µmol/min/mg (cell-free extract, at pH 7.0 and °C) [Rhodococcus sp.]; 0.0255 µmol/min/mg (after 2.2fold purification, at pH 7.0 and 30°C) [Rhodococcus sp.]; 0.0304 µmol/min/mg (after 11.7fold purification, at pH 7.0 and 30°C) [Rhodococcus sp.]
Subunits: monomer (1 * 45500, calculated from amino acid sequence) [Rhodococcus sp.]; monomer (1 * 47300, calculated from amino acid sequence) [Rhodococcus sp.]
Molecular weight: 45500 Da (1 * 45500, calculated from amino acid sequence) [Rhodococcus sp.]; 47300 Da (1 * 47300, calculated from amino acid sequence) [Rhodococcus sp.]; 59000 Da (gel filtration) [Rhodococcus sp.]
Cloning: expressed in Escherichia coli BL21(DE3) cells [Rhodococcus sp.]
Purification: Ni-Sepharose column chromatography and MonoQ column chromatography [Rhodococcus sp.]; Toyopearl SuperQ-650 M column chromatography, Ni-Sepharose column chromatography, MonoQ column chromatography and Superdex 200 gel filtration [Rhodococcus sp.]
Names used: SmoA [Rhodococcus sp.]; StyA [Rhodococcus sp.]

Nikodinovic-Runic, J.; Coulombel, L.; Francuski, D.; Sharma, N.D.; Boyd, D.R.; Ferrall, R.M.; O’Connor, K.E. The oxidation of alkylaryl sulfides and benzo[b]thiophenes by Escherichia coli cells expressing wild-type and engineered styrene monooxygenase from Pseudomonas putida CA-3 (2013), Appl. Microbiol. Biotechnol., 97, 4849-4858.
Organisms: Pseudomonas putida, Pseudomonas putida CA-3
Natural substrates and products: styrene + FADH2 + O2 -> (S)-2-phenyloxirane + FAD + H2O [Pseudomonas putida, Pseudomonas putida CA-3]
Substrates and products: 2-bromothioanisole + FADH2 + O2 -> ? [Pseudomonas putida, Pseudomonas putida CA-3]; 2-chlorothioanisole + FADH2 + O2 -> ? [Pseudomonas putida, Pseudomonas putida CA-3]; 2-methylbenzo[b]thiophene + FADH2 + O2 -> ? (worst substrate) [Pseudomonas putida, Pseudomonas putida CA-3]; 2-methylthioanisole + FADH2 + O2 -> ? [Pseudomonas putida, Pseudomonas putida CA-3]; 4-bromothioanisole + FADH2 + O2 -> ? [Pseudomonas putida]; 4-chlorothioanisole + FADH2 + O2 -> ? [Pseudomonas putida]; 4-methylthioanisole + FADH2 + O2 -> ? [Pseudomonas putida]; benzo[b]thiophene + FADH2 + O2 -> benzo[b]thiophene sulfoxide + FAD + H2O [Pseudomonas putida]; indene + FADH2 + O2 -> indene 2,3-oxide + FAD + H2O [Pseudomonas putida]; indole + FADH2 + O2 -> indole 2,3-oxide + FAD + H2O [Pseudomonas putida]; thioanisole + FADH2 + O2 -> ? (best substrate) [Pseudomonas putida]
Cofactors: FADH2 [Pseudomonas putida]
Cloning: expressed in Escherichia coli BL21(DE3) cells [Pseudomonas putida]
Names used: SMO [Pseudomonas putida]

Morrison, E.; Kantz, A.; Gassner, G.T.; Sazinsky, M.H. Structure and mechanism of styrene monooxygenase reductase: new insight into the FAD-transfer reaction (2013), Biochemistry, 52, 6063-6075.
Organisms: Pseudomonas putida, Pseudomonas putida S12
Natural substrates and products: styrene + FADH2 + O2 -> (S)-7,8-styrene oxide + FAD + H2O [Pseudomonas putida, Pseudomonas putida S12]
Cofactors: FAD (dependent on) [Pseudomonas putida]
Cloning: expressed in Escherichia coli BL21(DE3) cells [Pseudomonas putida]
Purification: nickel-affinity column chromatography [Pseudomonas putida]
Names used: SmoA [Pseudomonas putida]

Tischler, D.; Schloemann, M.; van Berkel, W.J.; Gassner, G.T. FAD C(4a)-hydroxide stabilized in a naturally fused styrene monooxygenase (2013), FEBS Lett., 587, 3848-3852.
Organisms: Rhodococcus opacus, Rhodococcus opacus 1CP
Natural substrates and products: styrene + FADH2 + O2 -> styrene oxide + FAD + H2O [Rhodococcus opacus, Rhodococcus opacus 1CP]
Cofactors: FADH2 [Rhodococcus opacus]
Cloning: expressed in Escherichia coli BL21 pLysS cells [Rhodococcus opacus]
Purification: Ni-NTA affinity column chromatography [Rhodococcus opacus]
Names used: StyA2B [Rhodococcus opacus]; StyAB [Rhodococcus opacus]

Toda, H.; Itoh, N. Isolation and characterization of styrene metabolism genes from styrene-assimilating soil bacteria Rhodococcus sp. ST-5 and ST-10 (2012), J. Biosci. Bioeng., 113, 12-19.
Organisms: Rhodococcus sp., Rhodococcus sp. ST-5
Protein: styA (G3XEX2), G3XEX5 [Rhodococcus sp.]; G3XEX5 [Rhodococcus sp. ST-5]
Natural substrates and products: styrene + FADH2 + O2 -> (S)-styrene oxide + FAD + H2O [Rhodococcus sp., Rhodococcus sp. ST-5]
Cofactors: FADH2 [Rhodococcus sp.]
Subunits: x * 46940, calculated from amino acid sequence [Rhodococcus sp.]; x * 47290, calculated from amino acid sequence [Rhodococcus sp.]
Molecular weight: 46940 Da (x * 46940, calculated from amino acid sequence) [Rhodococcus sp.]; 47290 Da (x * 47290, calculated from amino acid sequence) [Rhodococcus sp.]
Cloning: expressed in Escherichia coli BL21(DE3) cells [Rhodococcus sp.]
Names used: SMO [Rhodococcus sp.]; StyA [Rhodococcus sp.]